FAM133A (Homo sapiens): relations recorded in Comparative Toxicogenomics Database

FAM133A is affected by aflatoxin B1 [PMID 20106945, 27153756]; aldehyde [PMID 25014914]; benzo[a]pyrene [PMID 22316170, 27901495]; butanal [PMID 26079696]; cadmium atom [PMID 35301059]; cisplatin [PMID 27392435]; lead(0) [PMID 28903495]; methylmercury chloride [PMID 28001369]; paracetamol [PMID 26690555]; pentanal [PMID 26079696]; propanal [PMID 26079696]; sunitinib [PMID 31533062]; triclosan [PMID 30510588]; valproic acid [PMID 25979313, 29154799].